H2AFY: innate immunity interactions
Curated in InnateDB. Organism: Homo sapiens.

BMI1 physically associates with H2AFY (physical association). coimmunoprecipitation, epithelial cell, prostate gland, PMID 24457600
EEB physically associates with H2AFY (physical association). anti bait coimmunoprecipitation, epithelial cell, prostate gland, PMID 24457600
RNF2 (RING1B) physically associates with H2AFY (physical association). anti bait coimmunoprecipitation, epithelial cell, prostate gland, PMID 24457600